Operon: yejG
Species: Escherichia coli K-12 MG1655
Database: RegulonDB 14.5
Location: 2277893-2278237, reverse strand
Promoter sequences: the transcription start is the capital letter

Genes in order:
1. yejG (b2181): protein YejG

Transcription units:
- yejG, from promoter yejGp1, start -40 from yejG, sequence aggcatcaatctttacgatctgtataaagacggattgttgatgatgtgttaaaattgatgTaaacaaattgtgaagtgaat. Weak evidence, PMID 24146601, 28644990.
- yejG, from promoter yejGp2, start -160 from yejG, sequence gtcacatcattgtagttaaaaaggttgagttagatcgcagaaacgggtacatatagccccGcaaacgtgaccacgcccgca. Weak evidence, PMID 24146601.
